Reaction: UDP-D-glucuronate carboxy-lyase (UDP-D-xylose-forming)
KEGG reaction R01384

## Equation
UDP-glucuronate <=> UDP-D-xylose + CO2

## Compounds
CO2 (C00011, CO2)
UDP-glucuronate (C00167, C15H22N2O18P2)
UDP-D-xylose (C00190, C14H22N2O16P2)

## Substrate-product pairs
UDP-glucuronate / UDP-D-xylose (RC00508)

## Pathways
Amino sugar and nucleotide sugar metabolism (map00520)
Metabolic pathways (map01100)
Biosynthesis of nucleotide sugars (map01250)

## Modules
UDP-Xyl/L-Ara biosynthesis, UDP-Glc => UDP-Xyl => UDP-L-Ala (M00997)

## Enzymes
UDP-glucuronate decarboxylase (EC 4.1.1.35)

## Orthologs
UDP-glucuronate decarboxylase (UXS1, uxs, K08678): human UXS1; Arabidopsis UXS6, UXS4, UXS5, UXS1, AUD1, UXS3
UDP-apiose/xylose synthase (AXS, K12449): Arabidopsis AXS2, AXS1

## Cross-references
RHEA: 23919
